Candidate Homo sapiens genes, from OCR of the figure and alias matching: C3, TSG101

Caption: EVs are generated as ILVs in MVBs by ESCRT-dependent or –independent mechanisms. Proteins transported from the Golgi (i.e. MHC Class-II molecules), or internalized from the cell surface (i.e. activated growth factor receptors) are ubiquitylated on their cytosolic domains. However, not all proteins such as MHC Class-II required ubiquitinylation for targeting to vesicles. The ESCRT-0 complex recognizes the ubiquitylated proteins on the cytosolic side of the endosome / MVB membrane, segregates the proteins into microdomains, and binds the ESCRT-I complex, which in turn recruits ESCRT–II subunits. ESCRT-I and –II initiate the reverse budding of the nascent ILVs within MVBs. At this time, cytosolic RNAs and proteins have direct access into the interior of the forming vesicles. Next, the ESCRT-II complex recruits ESCRT-III subunits inside the neck of the nascent ILVs, which results in their cleavage into free vesicles. The free ubiquitin molecules and ESCRT subunits are released into the cytosol for recycling. Certain proteins (i.e. the proteolipid protein, PLP) are sorted into ILVs independently of the ESCRT machinery through raft-based microdomains rich in sphingolipids, from which ceramides are formed by sphingomyelinases. Ceramide induces coalescence of the microdomains and triggers ILV formation. The dashed line indicates that the role of ceramide in ILV formation is still controversial. The MVBs then follow either the secretory or degradative pathway. In the former, MVBs traffic to the cell periphery and fuse with the cell membrane, releasing the ILVs (now termed EV) constitutively, or following activation of surface receptors that trigger calcium influx. In the degradative route, MVBs released the ILVs into lysosomes. The lysosomal pathway is critical for limiting signaling of activated growth factor receptors. It is likely that differences in the MVBs confer the route of traffic.
Paper: Regulation of Immune Responses by Extracellular Vesicles. Paul D. Robbins, et al. Nat Rev Immunol. ;14(3):195-208. PMC4350779, F1
Pathway figure: Regulation of Immune Responses by Extracellular Vesicles
